Class: transporter

Ligands:
1. IGN523 (antibody, binding, selective; pKd 8.9; human)

Target: 4F2hc
Family: SLC3 family
Genes: human SLC3A2; mouse Slc3a2; rat Slc3a2